Vitamin A Deficiency (SMP0000336, PW000210)

Organism: Homo sapiens
Category: Metabolite Pathway / Disease

Summary:
Vitamin A deficiency can be caused by many causes. A defect in the BCMO1 gene which codes for beta,beta-carotene 15,15’-monooxygenase is one of them. Beta,beta-carotene 15,15’-monooxygenase catalyzes the chemical reaction where the two substrates are beta-carotene and O2, whereas its product is retinal. A defect in this enzyme results in decrease of levels of retinal and vitamin A in serum; Signs and symptoms include night blindness, poor adaptation to darkness, dry skin and hair.

Reactions:
1. Oxygen + B-Carotene => Retinal; enzyme: Beta,beta-carotene 15,15'-monooxygenase (BCO1); EC 1.14.99.36; in Cytosol
2. Lumirodopsin => Metarodopsin
3. Metarodopsin => Retinal
4. iodopsin => 11-cis-Retinaldehyde
5. 11-cis-Retinaldehyde => Rhodopsin
6. Rhodopsin => Bathorodopsin
7. Bathorodopsin => Lumirodopsin
8. Rhodopsin => iodopsin
9. 11-cis-Retinaldehyde + NADP => Retinal + NADPH; enzyme: Short-chain dehydrogenase/reductase 3 (DHRS3); EC 1.1.1.300; in Cytosol
10. 11-cis-Retinaldehyde => Retinal; enzyme: Retinol dehydrogenase 16 (RDH16); EC 1.1.-.-; in Cytosol
11. 11-cis-Retinaldehyde + NADP => Retinal + NADPH; enzyme: Retinol dehydrogenase 8 (RDH8); EC 1.1.1.300; in Cytosol
12. 11-cis-Retinaldehyde => Retinal; enzyme: Retinol dehydrogenase 12 (RDH12); EC 1.1.1.-; in Cytosol
13. 11-cis-Retinaldehyde + NADP => Retinal + NADPH; enzyme: Dehydrogenase/reductase SDR family member 4 (DHRS4); EC 1.1.1.184; in Cytosol
14. NAD + 11-cis-Retinaldehyde => Retinal + NADH; enzyme: Alcohol dehydrogenase 1A (ADH1A); EC 1.1.1.1; in Cytosol
15. 11-cis-Retinaldehyde => Retinal; enzyme: Dehydrogenase/reductase SDR family member 9 (DHRS9); EC 1.1.-.-; in Cytosol
16. 11-cis-Retinaldehyde + NADP => 11-cis-Retinol + NADPH; enzyme: Retinol dehydrogenase 11 (RDH11); EC 1.1.1.300; in Cytosol
17. PC(24:1(15Z)/15:0) + 11-cis-Retinol => Glycerophosphocholine + Retinyl palmitate; enzyme: Lecithin retinol acyltransferase (LRAT); EC 2.3.1.135; in Cytosol
18. 11-cis-Retinol + Acetyl-CoA => Coenzyme A + Retinyl palmitate; enzyme: Acyl-CoA wax alcohol acyltransferase 1 (AWAT1); EC 2.3.1.75; in Cytosol
19. 11-cis-Retinol + Acetyl-CoA => Coenzyme A + Retinyl palmitate; enzyme: Diacylglycerol O-acyltransferase 1 (DGAT1); in Cytosol
20. all-trans-Retinoic acid => all-trans-5,6-Epoxyretinoic acid; enzyme: Cytochrome P450 (CYP2A7, CYP2B6, CYP3A43, CYP2A6, CYP2A13, CYP3A7, CYP3A4, CYP3A5); EC 1.14.13.-; in Cytosol
21. all-trans-Retinoic acid => all-trans-18-Hydroxyretinoic acid; enzyme: Cytochrome P450 26A1 (CYP26A1); EC 1.14.-.-; in Cytosol
22. all-trans-Retinoic acid => 4-Hydroxyretinoic acid; enzyme: Cytochrome P450 26A1 (CYP26A1); EC 1.14.-.-; in Cytosol
23. 4-Hydroxyretinoic acid => 4-oxo-Retinoic acid; enzyme: Cytochrome P450 26A1 (CYP26A1); EC 1.14.-.-; in Cytosol
24. Vitamin A + Reduced acceptor => All-trans-13,14-dihydroretinol + Acceptor; enzyme: All-trans-retinol 13,14-reductase (RETSAT); EC 1.3.99.23; in Cytosol
25. all-trans-Retinoic acid + Reduced acceptor => Retinoyl b-glucuronide + Acceptor; enzyme: UDP-glucuronosyltransferase 1-1 (HSPA5, DNAJB11, PPIB, SDF2L1, PDIA4, PDIA2, UGT1A1, ERP29, HYOU1, HSP90B1, PDIA6); EC 5.3.4.1; in Cytosol
26. all-trans-Retinoic acid => 9-cis-Retinoic acid; in Cytosol
27. Vitamin A => 4-Oxoretinol; enzyme: Cytochrome P450 26A1 (CYP26A1); EC 1.14.-.-; in Cytosol
28. NAD + Vitamin A + Water => all-trans-Retinoic acid + NADH; enzyme: Retinal dehydrogenase 1 (ALDH1A1); EC 1.2.1.36; in Cytosol
29. NAD + Vitamin A + Water => all-trans-Retinoic acid + NADH; enzyme: Retinal dehydrogenase 2 (ALDH1A2); EC 1.2.1.36; in Cytosol
30. NAD + 9-cis-Retinal + Water => 9-cis-Retinoic acid + NADH; enzyme: Retinal dehydrogenase 2 (ALDH1A2); EC 1.2.1.36; in Cytosol
31. Vitamin A => 9-cis-Retinol; in Cytosol
32. NADP + 9-cis-Retinol <=> 9-cis-Retinal + NADPH; enzyme: Retinol dehydrogenase 11 (RDH11); EC 1.1.1.300; in Cytosol
33. NAD + 9-cis-Retinal + Water => 9-cis-Retinoic acid + NADH; enzyme: Retinal dehydrogenase 1 (ALDH1A1); EC 1.2.1.36; in Cytosol
34. NADP + 9-cis-Retinol <=> 9-cis-Retinal + NADPH; enzyme: Dehydrogenase/reductase SDR family member 4 (DHRS4); EC 1.1.1.184; in Cytosol
35. NADP + 9-cis-Retinol => 9-cis-Retinal + NADPH; enzyme: Retinol dehydrogenase 11 (RDH11); EC 1.1.1.300; in Cytosol
36. Vitamin A + NADP => Retinal + NADPH; enzyme: Retinol dehydrogenase 11 (RDH11); EC 1.1.1.300; in Cytosol
37. DG(16:1(9Z)/22:0/0:0) + Retinyl ester => Vitamin A + TG(16:1(9Z)/22:0/16:1(9Z)); enzyme: Patatin-like phospholipase domain-containing protein 4 (PNPLA4); EC 3.1.1.3; in Cytosol
38. Vitamin A + PC(24:1(15Z)/15:0) => Glycerophosphocholine + Retinyl ester; enzyme: Lecithin retinol acyltransferase (LRAT); EC 2.3.1.135; in Cytosol
39. Retinyl ester + Water => 11-cis-Retinol + Fatty Acid; enzyme: Retinoid isomerohydrolase (RPE65); EC 3.1.1.64; in Cytosol
40. Vitamin A + Acetyl-CoA => Coenzyme A + Retinyl ester; enzyme: Diacylglycerol O-acyltransferase 1 (DGAT1); in Cytosol
41. Vitamin A + Acetyl-CoA => Coenzyme A + Retinyl ester; enzyme: Acyl-CoA wax alcohol acyltransferase 1 (AWAT1); EC 2.3.1.75; in Cytosol

Proteins:
UDP-glucuronosyltransferase 1-1 (UGT1A1, P22309); Diacylglycerol O-acyltransferase 1 (DGAT1, O75907); Retinoid isomerohydrolase (RPE65, Q16518); Retinal dehydrogenase 2 (ALDH1A2, O94788); Cytochrome P450 26A1 (CYP26A1, O43174); Lecithin retinol acyltransferase (LRAT, O95237); Cytochrome P450 3A43 (CYP3A43, Q9HB55); Acyl-CoA wax alcohol acyltransferase 1 (AWAT1, Q58HT5); Cytochrome P450 2A13 (CYP2A13, Q16696); Cytochrome P450 3A7 (CYP3A7, P24462); Cytochrome P450 3A4 (CYP3A4, P08684); Cytochrome P450 2B6 (CYP2B6, P20813); Cytochrome P450 3A5 (CYP3A5, P20815); Alcohol dehydrogenase 1A (ADH1A, P07327); Cytochrome P450 2A6 (CYP2A6, P11509); Beta,beta-carotene 15,15'-monooxygenase (BCO1, Q9HAY6); All-trans-retinol 13,14-reductase (RETSAT, Q6NUM9); Cytochrome P450 2A7 (CYP2A7, P20853); Retinol dehydrogenase 8 (RDH8, Q9NYR8); Retinol dehydrogenase 11 (RDH11, Q8TC12); Retinol dehydrogenase 12 (RDH12, Q96NR8); DnaJ homolog subfamily B member 11 (DNAJB11, Q9UBS4); HSP90B1 protein (HSP90B1, Q96GW1); Stromal cell-derived factor 2-like protein 1 (SDF2L1, Q9HCN8); Endoplasmic reticulum resident protein 29 (ERP29, P30040); Protein disulfide-isomerase A4 (PDIA4, P13667); Protein disulfide-isomerase A6 (PDIA6, Q15084); Peptidyl-prolyl cis-trans isomerase B (PPIB, P23284); HYOU1 protein (HYOU1, Q6IN67); Protein disulfide-isomerase A2 (PDIA2, Q13087); 78 kDa glucose-regulated protein (HSPA5, P11021); Dehydrogenase/reductase SDR family member 4 (DHRS4, Q9BTZ2); Dehydrogenase/reductase SDR family member 9 (DHRS9, Q9BPW9); Patatin-like phospholipase domain-containing protein 4 (PNPLA4, P41247); Short-chain dehydrogenase/reductase 3 (DHRS3, O75911); Retinal dehydrogenase 1 (ALDH1A1, P00352); Retinol dehydrogenase 16 (RDH16, O75452)

Metabolites:
11-cis-Retinaldehyde; 11-cis-Retinol; 4-Hydroxyretinoic acid; 4-Oxoretinol; 4-oxo-Retinoic acid; 9-cis-Retinal; 9-cis-Retinoic acid; 9-cis-Retinol; Acceptor; Acetyl-CoA; All-trans-13,14-dihydroretinol; B-Carotene; Bathorodopsin; Coenzyme A; DG(16:1(9Z)/22:0/0:0); Fatty Acid; Glycerophosphocholine; Lumirodopsin; Metarodopsin; NAD; NADH; NADP; NADPH; Oxygen; PC(24:1(15Z)/15:0); Reduced acceptor; Retinal; Retinoyl b-glucuronide; Retinyl ester; Retinyl palmitate; Rhodopsin; TG(16:1(9Z)/22:0/16:1(9Z)); Vitamin A; Water; all-trans-18-Hydroxyretinoic acid; all-trans-5,6-Epoxyretinoic acid; all-trans-Retinoic acid; iodopsin

References:
PMID 1293390, PMID 5453458, PMID 18806089, PMID 1654334, PMID 447713, PMID 24962881, PMID 8760808, PMID 27830502, PMID 1924551, PMID 29567832, PMID 15355969, PMID 3013304, PMID 2935875, PMID 2920825, PMID 19686838, PMID 15322982, PMID 14702039, PMID 22227495